Organism: Pseudomonas aeruginosa PAO1
Source: PAMDB

## Proteins
Thioredoxin reductase (trxB, PA2616); thioredoxin reductase 2 (trxB2, PA0849)

## Metabolites
Hydrogen ion; NADPH; NADP+

Pathway: thioredoxin pathway (THIOREDOX-PWY)